RHEA:77367: [N-acetyl-alpha-D-neuraminosyl-(2->8)](n) + CMP-N-acetyl-beta-neuraminate = [N-acetyl-alpha-D-neuraminosyl-(2->8)](n+1) + CMP + H(+)

Participants:
- [N-acetyl-alpha-D-neuraminosyl-(2->8)](n): POLYMER:14315; formula H2O(C11H16NO8)n, charge (0)(-1)n; polymer of CHEBI:139252
- CMP-N-acetyl-beta-neuraminate [CMP-N-acetyl-β-neuraminate(2−)]: CHEBI:57812; formula C20H29N4O16P, charge -2; SMILES CC(=O)N[C@H]1[C@H]([C@H](O)[C@H](O)CO)O[C@](OP(=O)([O-])OC[C@H]2O[C@@H](n3ccc(N)nc3=O)[C@H](O)[C@@H]2O)(C(=O)[O-])C[C@@H]1O
- [N-acetyl-alpha-D-neuraminosyl-(2->8)](n+1): POLYMER:18878; formula H2O(C11H16NO8)n+1, charge (0)(-1)n+1; polymer of CHEBI:139252
- CMP [cytidine 5'-monophosphate(2−)]: CHEBI:60377; formula C9H12N3O8P, charge -2; SMILES Nc1ccn([C@@H]2O[C@H](COP(=O)([O-])[O-])[C@@H](O)[C@H]2O)c(=O)n1
- H(+) [hydron]: CHEBI:15378; formula H, charge 1; SMILES [H+]
Status: approved, chemically balanced.
Cross-references: MetaCyc RXN-23230

Enzymes curated in Swiss-Prot (11 proteins, 6 organisms):
- Homo sapiens (Human): ST8SIA3, Alpha-N-acetylneuraminate alpha-2,8-sialyltransferase ST8SIA3 (O43173; physiological direction left-to-right; experimental; PMID:10766765, PMID:9826427); ST8SIA2, Alpha-2,8-sialyltransferase 8B (Q92186; physiological direction left-to-right; experimental; PMID:10766765, PMID:11744634, PMID:28810663, PMID:9054414, PMID:9774483); ST8SIA4, CMP-N-acetylneuraminate-poly-alpha-2,8-sialyltransferase (Q92187; physiological direction left-to-right; experimental; PMID:10766765, PMID:11279095, PMID:28810663, PMID:9774483)
- Mus musculus (Mouse): St8sia2, Alpha-2,8-sialyltransferase 8B (O35696; physiological direction left-to-right; experimental; PMID:7875291); St8sia4, CMP-N-acetylneuraminate-poly-alpha-2,8-sialyltransferase (Q64692; physiological direction left-to-right; curator inference; PMID:8690732)
- Bos taurus (Bovine): ST8SIA4, CMP-N-acetylneuraminate-poly-alpha-2,8-sialyltransferase (Q6ZXC9; physiological direction left-to-right; by similarity)
- Cricetulus griseus (Chinese hamster) (Cricetulus barabensis griseus): ST8SIA4, CMP-N-acetylneuraminate-poly-alpha-2,8-sialyltransferase (Q64690; physiological direction left-to-right; curator inference; PMID:9774483)
- Pan troglodytes (Chimpanzee): ST8SIA2, Alpha-2,8-sialyltransferase 8B (P61643; physiological direction left-to-right; by similarity); ST8SIA3, Alpha-N-acetylneuraminate alpha-2,8-sialyltransferase ST8SIA3 (P61644; physiological direction left-to-right; by similarity); ST8SIA4, CMP-N-acetylneuraminate-poly-alpha-2,8-sialyltransferase (P61645; physiological direction left-to-right; by similarity)
- Rattus norvegicus (Rat): St8sia2, Alpha-2,8-sialyltransferase 8B (Q07977; physiological direction left-to-right; by similarity)

Literature: PMID:8805371, PMID:11744634, PMID:1820197, PMID:8690732, PMID:9003770, PMID:10766765, PMID:2404016
